4-Chloromercuribenzenesulfonate
Rattus norvegicus, Comparative Toxicogenomics Database, MeSH D002731

4-Chloromercuribenzenesulfonate results in decreased activity of protein:
- Akr1b7 (PMID 23261715)
